Col6a1 mouse PMID:27060109
GO-CAM causal activity model. Organism: Mus musculus.
Gene products: Col6a1

Activities:
1. activity of Col6a1 [mutant phenotype: PMID 27060109]
   occurs in: central nervous system [PMID 27060109]
   is causally upstream of or within neuron apoptotic process [mutant phenotype: PMID 27060109]
2. activity of Col6a1 [mutant phenotype: PMID 27060109]
   occurs in: central nervous system [PMID 27060109]
   is causally upstream of or within autophagy [mutant phenotype: PMID 27060109]
3. activity of Col6a1 [mutant phenotype: PMID 27060109]
   is causally upstream of or within memory [mutant phenotype: PMID 27060109]
4. activity of Col6a1 [mutant phenotype: PMID 27060109]
   is causally upstream of or within response to oxidative stress [mutant phenotype: PMID 27060109]
5. activity of Col6a1 [mutant phenotype: PMID 27060109]
   is causally upstream of or within protein lipidation [mutant phenotype: PMID 27060109]
6. activity of Col6a1 [mutant phenotype: PMID 27060109]
   is causally upstream of or within gene expression [mutant phenotype: PMID 27060109]
7. activity of Col6a1 [mutant phenotype: PMID 27060109]
   is causally upstream of or within motor behavior [mutant phenotype: PMID 27060109]